Rap1a (MGI:MGI:97852)
GO-CAM causal activity model. Organism: Mus musculus.

Annotated activities:
- Rap1a has GTPase activity [direct assay: PMID 12473665]
- Rap1a acts causally upstream of or within negative regulation of synaptic vesicle exocytosis [genetic interaction: PMID 23616533]
- Rap1a acts causally upstream of or within positive regulation of ERK1 and ERK2 cascade [genetic interaction: PMID 23616533]
- Rap1a acts causally upstream of or within positive regulation of neuron projection development [direct assay: PMID 22732430]
- Rap1a acts causally upstream of or within small GTPase-mediated signal transduction [direct assay: PMID 12473665]
- Rap1a has protein binding; input Apbb1ip [physical interaction: PMID 17403904]
- Rap1a has protein binding; input Rala [physical interaction: PMID 14712229]
- Rap1a has protein binding; input Rassf5 [physical interaction: PMID 18596699]
- Rap1a has protein-containing complex binding [sequence orthology: PMID 23209302]
- Rap1a has small GTPase binding [physical interaction: PMID 15894621]
Other statements:
- Rap1a (located in cytoplasm) [direct assay: PMID 22732430]
- Rap1a (located in neuron projection) [direct assay: PMID 22732430]
- Rap1a (located in plasma membrane) [direct assay: PMID 17403904]
- Rap1a (part of guanyl-nucleotide exchange factor complex) [direct assay: PMID 15894621]